SynGO synapse annotation of Mink1
GO-CAM causal activity model. Organism: Rattus norvegicus.
Rationale: Figure 1C: MINK and TNIK enriched in PSD biochemical fractions prepared from rat brain, as compared to S1, S2, P1, P2 fractions. Figure 1D: In cultured hippocampal neurons at DIV23, a polyclonal antibody against MINK/TNIK showed localization to synaptic puncta (co-staining with Bassoon and Phalloidin, resolution does not allow for distinction between pre/post-synapse). Figure 2C: RNAi knockdown of MINK in hippocampal cultures after 18 DIV significantly reduced dendritic arbor complexity relative to control neurons. Figure 3: MINK and TNIK knockdown modulate spine density and surface expression of AMPA receptors. Figure 4: MINK and TNIK localization in neurons is modulated by the activation state of Rap2. Figure 6: MINK blocks Rap2-mediated reduction in surface GluR1 clusters.. Experimental description: Figure 1: "Western blot analysis of postnuclear supernatants isolated from adult rat tissues." "MINK RNAi: 5'-GATCCCCGTACTCTCACCATCGCAATTTCAAGAGAATTGCGATGGTGAGAGTACTTTTTGGAAA-3' and 5'-AGCTTTTCCAAAAAGTACTCTCACCATCGCAATTCTCTTGAAATTGCGATGGTGAGAGTACGGG-3'. MINK RNAi sequences previously validated by (McCarty et al., 2005) were adapted for insertion into pSuper." antibody: MINK and MINK/TNIK antibodies from GeneTex
Gene products: Mink1

Annotated activities:
1. activity of Mink1 [RNAi, cell fractionation, cell-based assay, confocal microscopy, immunodetection assay, qualitative western immunoblotting: PMID 21048137]
   part of: regulation of postsynapse organization (occurs in glutamatergic synapse (part of hippocampal formation)) [PMID 21048137]